Organism: Bos taurus

Pathways
De Novo Triacylglycerol Biosynthesis TG(18:2(9Z,12Z)/18:3(9Z,12Z,15Z)/22:0) (SMP0075431); De Novo Triacylglycerol Biosynthesis TG(18:2(9Z,12Z)/18:3(9Z,12Z,15Z)/22:1(13Z)) (SMP0075432); De Novo Triacylglycerol Biosynthesis TG(18:2(9Z,12Z)/18:3(9Z,12Z,15Z)/22:2(13Z,16Z)) (SMP0075433); De Novo Triacylglycerol Biosynthesis TG(18:2(9Z,12Z)/18:3(9Z,12Z,15Z)/22:4(7Z,10Z,13Z,16Z)) (SMP0075434); De Novo Triacylglycerol Biosynthesis TG(18:2(9Z,12Z)/18:3(9Z,12Z,15Z)/22:5(4Z,7Z,10Z,13Z,16Z)) (SMP0075435); De Novo Triacylglycerol Biosynthesis TG(18:2(9Z,12Z)/18:3(9Z,12Z,15Z)/22:5(7Z,10Z,13Z,16Z,19Z)) (SMP0075436); De Novo Triacylglycerol Biosynthesis TG(18:2(9Z,12Z)/18:3(9Z,12Z,15Z)/22:6(4Z,7Z,10Z,13Z,16Z,19Z)) (SMP0075437); De Novo Triacylglycerol Biosynthesis TG(18:2(9Z,12Z)/18:3(9Z,12Z,15Z)/24:0) (SMP0075438); De Novo Triacylglycerol Biosynthesis TG(18:2(9Z,12Z)/18:3(9Z,12Z,15Z)/24:1(15Z)) (SMP0075439); De Novo Triacylglycerol Biosynthesis TG(18:2(9Z,12Z)/18:4(6Z,9Z,12Z,15Z)/18:4(6Z,9Z,12Z,15Z)) (SMP0075440); De Novo Triacylglycerol Biosynthesis TG(18:2(9Z,12Z)/18:4(6Z,9Z,12Z,15Z)/20:0) (SMP0075441); De Novo Triacylglycerol Biosynthesis TG(18:2(9Z,12Z)/18:4(6Z,9Z,12Z,15Z)/20:1(11Z)) (SMP0075442); De Novo Triacylglycerol Biosynthesis TG(18:2(9Z,12Z)/18:4(6Z,9Z,12Z,15Z)/20:2(11Z,14Z)) (SMP0075443); De Novo Triacylglycerol Biosynthesis TG(18:2(9Z,12Z)/18:4(6Z,9Z,12Z,15Z)/20:3(5Z,8Z,11Z)) (SMP0075444); De Novo Triacylglycerol Biosynthesis TG(18:2(9Z,12Z)/18:4(6Z,9Z,12Z,15Z)/20:3(8Z,11Z,14Z)) (SMP0075445); De Novo Triacylglycerol Biosynthesis TG(18:2(9Z,12Z)/18:4(6Z,9Z,12Z,15Z)/20:4(5Z,8Z,11Z,14Z)) (SMP0075446); De Novo Triacylglycerol Biosynthesis TG(18:2(9Z,12Z)/18:4(6Z,9Z,12Z,15Z)/20:4(8Z,11Z,14Z,17Z)) (SMP0075447); De Novo Triacylglycerol Biosynthesis TG(18:2(9Z,12Z)/18:4(6Z,9Z,12Z,15Z)/20:5(5Z,8Z,11Z,14Z,17Z)) (SMP0075448); De Novo Triacylglycerol Biosynthesis TG(18:2(9Z,12Z)/18:4(6Z,9Z,12Z,15Z)/22:0) (SMP0075449); De Novo Triacylglycerol Biosynthesis TG(18:2(9Z,12Z)/18:4(6Z,9Z,12Z,15Z)/22:1(13Z)) (SMP0075450); De Novo Triacylglycerol Biosynthesis TG(18:2(9Z,12Z)/18:4(6Z,9Z,12Z,15Z)/22:2(13Z,16Z)) (SMP0075451); De Novo Triacylglycerol Biosynthesis TG(18:2(9Z,12Z)/18:4(6Z,9Z,12Z,15Z)/22:4(7Z,10Z,13Z,16Z)) (SMP0075452); De Novo Triacylglycerol Biosynthesis TG(18:2(9Z,12Z)/18:4(6Z,9Z,12Z,15Z)/22:5(4Z,7Z,10Z,13Z,16Z)) (SMP0075453); De Novo Triacylglycerol Biosynthesis TG(18:2(9Z,12Z)/18:4(6Z,9Z,12Z,15Z)/22:5(7Z,10Z,13Z,16Z,19Z)) (SMP0075454); De Novo Triacylglycerol Biosynthesis TG(18:2(9Z,12Z)/18:4(6Z,9Z,12Z,15Z)/22:6(4Z,7Z,10Z,13Z,16Z,19Z)) (SMP0075455); De Novo Triacylglycerol Biosynthesis TG(18:2(9Z,12Z)/18:4(6Z,9Z,12Z,15Z)/24:0) (SMP0075456); De Novo Triacylglycerol Biosynthesis TG(18:2(9Z,12Z)/18:4(6Z,9Z,12Z,15Z)/24:1(15Z)) (SMP0075457); De Novo Triacylglycerol Biosynthesis TG(18:2(9Z,12Z)/20:0/20:0) (SMP0075458); De Novo Triacylglycerol Biosynthesis TG(18:2(9Z,12Z)/20:0/20:1(11Z)) (SMP0075459); De Novo Triacylglycerol Biosynthesis TG(18:2(9Z,12Z)/20:0/20:2(11Z,14Z)) (SMP0075460); De Novo Triacylglycerol Biosynthesis TG(18:2(9Z,12Z)/20:0/20:3(5Z,8Z,11Z)) (SMP0075461); De Novo Triacylglycerol Biosynthesis TG(18:2(9Z,12Z)/20:0/20:3(8Z,11Z,14Z)) (SMP0075462); De Novo Triacylglycerol Biosynthesis TG(18:2(9Z,12Z)/20:0/20:4(5Z,8Z,11Z,14Z)) (SMP0075463); De Novo Triacylglycerol Biosynthesis TG(18:2(9Z,12Z)/20:0/20:4(8Z,11Z,14Z,17Z)) (SMP0075464); De Novo Triacylglycerol Biosynthesis TG(18:2(9Z,12Z)/20:0/20:5(5Z,8Z,11Z,14Z,17Z)) (SMP0075465); De Novo Triacylglycerol Biosynthesis TG(18:2(9Z,12Z)/20:0/22:0) (SMP0075466); De Novo Triacylglycerol Biosynthesis TG(18:2(9Z,12Z)/20:0/22:1(13Z)) (SMP0075467); De Novo Triacylglycerol Biosynthesis TG(18:2(9Z,12Z)/20:0/22:2(13Z,16Z)) (SMP0075468); De Novo Triacylglycerol Biosynthesis TG(18:2(9Z,12Z)/20:0/22:4(7Z,10Z,13Z,16Z)) (SMP0075469); De Novo Triacylglycerol Biosynthesis TG(18:2(9Z,12Z)/20:0/22:5(4Z,7Z,10Z,13Z,16Z)) (SMP0075470); De Novo Triacylglycerol Biosynthesis TG(18:2(9Z,12Z)/20:0/22:5(7Z,10Z,13Z,16Z,19Z)) (SMP0075471); De Novo Triacylglycerol Biosynthesis TG(18:2(9Z,12Z)/20:0/22:6(4Z,7Z,10Z,13Z,16Z,19Z)) (SMP0075472); De Novo Triacylglycerol Biosynthesis TG(18:2(9Z,12Z)/20:0/24:0) (SMP0075473); De Novo Triacylglycerol Biosynthesis TG(18:2(9Z,12Z)/20:0/24:1(15Z)) (SMP0075474); De Novo Triacylglycerol Biosynthesis TG(18:2(9Z,12Z)/20:1(11Z)/20:1(11Z)) (SMP0075475); De Novo Triacylglycerol Biosynthesis TG(18:2(9Z,12Z)/20:1(11Z)/20:2(11Z,14Z)) (SMP0075476); De Novo Triacylglycerol Biosynthesis TG(18:2(9Z,12Z)/20:1(11Z)/20:3(5Z,8Z,11Z)) (SMP0075477); De Novo Triacylglycerol Biosynthesis TG(18:2(9Z,12Z)/20:1(11Z)/20:3(8Z,11Z,14Z)) (SMP0075478); De Novo Triacylglycerol Biosynthesis TG(18:2(9Z,12Z)/20:1(11Z)/20:4(5Z,8Z,11Z,14Z)) (SMP0075479); De Novo Triacylglycerol Biosynthesis TG(18:2(9Z,12Z)/20:1(11Z)/20:4(8Z,11Z,14Z,17Z)) (SMP0075480); De Novo Triacylglycerol Biosynthesis TG(18:2(9Z,12Z)/20:1(11Z)/20:5(5Z,8Z,11Z,14Z,17Z)) (SMP0075481); De Novo Triacylglycerol Biosynthesis TG(18:2(9Z,12Z)/20:1(11Z)/22:0) (SMP0075482); De Novo Triacylglycerol Biosynthesis TG(18:2(9Z,12Z)/20:1(11Z)/22:1(13Z)) (SMP0075483); De Novo Triacylglycerol Biosynthesis TG(18:2(9Z,12Z)/20:1(11Z)/22:2(13Z,16Z)) (SMP0075484); De Novo Triacylglycerol Biosynthesis TG(18:2(9Z,12Z)/20:1(11Z)/22:4(7Z,10Z,13Z,16Z)) (SMP0075485); De Novo Triacylglycerol Biosynthesis TG(18:2(9Z,12Z)/20:1(11Z)/22:5(4Z,7Z,10Z,13Z,16Z)) (SMP0075486); De Novo Triacylglycerol Biosynthesis TG(18:2(9Z,12Z)/20:1(11Z)/22:5(7Z,10Z,13Z,16Z,19Z)) (SMP0075487); De Novo Triacylglycerol Biosynthesis TG(18:2(9Z,12Z)/20:1(11Z)/22:6(4Z,7Z,10Z,13Z,16Z,19Z)) (SMP0075488); De Novo Triacylglycerol Biosynthesis TG(18:2(9Z,12Z)/20:1(11Z)/24:0) (SMP0075489); De Novo Triacylglycerol Biosynthesis TG(18:2(9Z,12Z)/20:1(11Z)/24:1(15Z)) (SMP0075490); De Novo Triacylglycerol Biosynthesis TG(18:2(9Z,12Z)/20:2(11Z,14Z)/20:2(11Z,14Z)) (SMP0075491); De Novo Triacylglycerol Biosynthesis TG(18:2(9Z,12Z)/20:2(11Z,14Z)/20:3(5Z,8Z,11Z)) (SMP0075492); De Novo Triacylglycerol Biosynthesis TG(18:2(9Z,12Z)/20:2(11Z,14Z)/20:3(8Z,11Z,14Z)) (SMP0075493); De Novo Triacylglycerol Biosynthesis TG(18:2(9Z,12Z)/20:2(11Z,14Z)/20:4(5Z,8Z,11Z,14Z)) (SMP0075494); De Novo Triacylglycerol Biosynthesis TG(18:2(9Z,12Z)/20:2(11Z,14Z)/20:4(8Z,11Z,14Z,17Z)) (SMP0075495); De Novo Triacylglycerol Biosynthesis TG(18:2(9Z,12Z)/20:2(11Z,14Z)/20:5(5Z,8Z,11Z,14Z,17Z)) (SMP0075496); De Novo Triacylglycerol Biosynthesis TG(18:2(9Z,12Z)/20:2(11Z,14Z)/22:0) (SMP0075497); De Novo Triacylglycerol Biosynthesis TG(18:2(9Z,12Z)/20:2(11Z,14Z)/22:1(13Z)) (SMP0075498); De Novo Triacylglycerol Biosynthesis TG(18:2(9Z,12Z)/20:2(11Z,14Z)/22:2(13Z,16Z)) (SMP0075499); De Novo Triacylglycerol Biosynthesis TG(18:2(9Z,12Z)/20:2(11Z,14Z)/22:4(7Z,10Z,13Z,16Z)) (SMP0075500); De Novo Triacylglycerol Biosynthesis TG(18:2(9Z,12Z)/20:2(11Z,14Z)/22:5(4Z,7Z,10Z,13Z,16Z)) (SMP0075501); De Novo Triacylglycerol Biosynthesis TG(18:2(9Z,12Z)/20:2(11Z,14Z)/22:5(7Z,10Z,13Z,16Z,19Z)) (SMP0075502); De Novo Triacylglycerol Biosynthesis TG(18:2(9Z,12Z)/20:2(11Z,14Z)/22:6(4Z,7Z,10Z,13Z,16Z,19Z)) (SMP0075503); De Novo Triacylglycerol Biosynthesis TG(18:2(9Z,12Z)/20:2(11Z,14Z)/24:0) (SMP0075504); De Novo Triacylglycerol Biosynthesis TG(18:2(9Z,12Z)/20:2(11Z,14Z)/24:1(15Z)) (SMP0075505); De Novo Triacylglycerol Biosynthesis TG(18:2(9Z,12Z)/20:3(5Z,8Z,11Z)/20:3(5Z,8Z,11Z)) (SMP0075506); De Novo Triacylglycerol Biosynthesis TG(18:2(9Z,12Z)/20:3(5Z,8Z,11Z)/20:3(8Z,11Z,14Z)) (SMP0075507); De Novo Triacylglycerol Biosynthesis TG(18:2(9Z,12Z)/20:3(5Z,8Z,11Z)/20:4(5Z,8Z,11Z,14Z)) (SMP0075508); De Novo Triacylglycerol Biosynthesis TG(18:2(9Z,12Z)/20:3(5Z,8Z,11Z)/20:4(8Z,11Z,14Z,17Z)) (SMP0075509); De Novo Triacylglycerol Biosynthesis TG(18:2(9Z,12Z)/20:3(5Z,8Z,11Z)/20:5(5Z,8Z,11Z,14Z,17Z)) (SMP0075510); De Novo Triacylglycerol Biosynthesis TG(18:2(9Z,12Z)/20:3(5Z,8Z,11Z)/22:0) (SMP0075511); De Novo Triacylglycerol Biosynthesis TG(18:2(9Z,12Z)/20:3(5Z,8Z,11Z)/22:1(13Z)) (SMP0075512); De Novo Triacylglycerol Biosynthesis TG(18:2(9Z,12Z)/20:3(5Z,8Z,11Z)/22:2(13Z,16Z)) (SMP0075513); De Novo Triacylglycerol Biosynthesis TG(18:2(9Z,12Z)/20:3(5Z,8Z,11Z)/22:4(7Z,10Z,13Z,16Z)) (SMP0075514); De Novo Triacylglycerol Biosynthesis TG(18:2(9Z,12Z)/20:3(5Z,8Z,11Z)/22:5(4Z,7Z,10Z,13Z,16Z)) (SMP0075515); De Novo Triacylglycerol Biosynthesis TG(18:2(9Z,12Z)/20:3(5Z,8Z,11Z)/22:5(7Z,10Z,13Z,16Z,19Z)) (SMP0075516); De Novo Triacylglycerol Biosynthesis TG(18:2(9Z,12Z)/20:3(5Z,8Z,11Z)/22:6(4Z,7Z,10Z,13Z,16Z,19Z)) (SMP0075517); De Novo Triacylglycerol Biosynthesis TG(18:2(9Z,12Z)/20:3(5Z,8Z,11Z)/24:0) (SMP0075518); De Novo Triacylglycerol Biosynthesis TG(18:2(9Z,12Z)/20:3(5Z,8Z,11Z)/24:1(15Z)) (SMP0075519); De Novo Triacylglycerol Biosynthesis TG(18:2(9Z,12Z)/20:3(8Z,11Z,14Z)/20:3(8Z,11Z,14Z)) (SMP0075520); De Novo Triacylglycerol Biosynthesis TG(18:2(9Z,12Z)/20:3(8Z,11Z,14Z)/20:4(5Z,8Z,11Z,14Z)) (SMP0075521); De Novo Triacylglycerol Biosynthesis TG(18:2(9Z,12Z)/20:3(8Z,11Z,14Z)/20:4(8Z,11Z,14Z,17Z)) (SMP0075522); De Novo Triacylglycerol Biosynthesis TG(18:2(9Z,12Z)/20:3(8Z,11Z,14Z)/20:5(5Z,8Z,11Z,14Z,17Z)) (SMP0075523); De Novo Triacylglycerol Biosynthesis TG(18:2(9Z,12Z)/20:3(8Z,11Z,14Z)/22:0) (SMP0075524); De Novo Triacylglycerol Biosynthesis TG(18:2(9Z,12Z)/20:3(8Z,11Z,14Z)/22:1(13Z)) (SMP0075525); De Novo Triacylglycerol Biosynthesis TG(18:2(9Z,12Z)/20:3(8Z,11Z,14Z)/22:2(13Z,16Z)) (SMP0075526); De Novo Triacylglycerol Biosynthesis TG(18:2(9Z,12Z)/20:3(8Z,11Z,14Z)/22:4(7Z,10Z,13Z,16Z)) (SMP0075527); De Novo Triacylglycerol Biosynthesis TG(18:2(9Z,12Z)/20:3(8Z,11Z,14Z)/22:5(4Z,7Z,10Z,13Z,16Z)) (SMP0075528); De Novo Triacylglycerol Biosynthesis TG(18:2(9Z,12Z)/20:3(8Z,11Z,14Z)/22:5(7Z,10Z,13Z,16Z,19Z)) (SMP0075529); De Novo Triacylglycerol Biosynthesis TG(18:2(9Z,12Z)/20:3(8Z,11Z,14Z)/22:6(4Z,7Z,10Z,13Z,16Z,19Z)) (SMP0075530); De Novo Triacylglycerol Biosynthesis TG(18:2(9Z,12Z)/20:3(8Z,11Z,14Z)/24:0) (SMP0075531); De Novo Triacylglycerol Biosynthesis TG(18:2(9Z,12Z)/20:3(8Z,11Z,14Z)/24:1(15Z)) (SMP0075532); De Novo Triacylglycerol Biosynthesis TG(18:2(9Z,12Z)/20:4(5Z,8Z,11Z,14Z)/20:4(5Z,8Z,11Z,14Z)) (SMP0075533); De Novo Triacylglycerol Biosynthesis TG(18:2(9Z,12Z)/20:4(5Z,8Z,11Z,14Z)/20:4(8Z,11Z,14Z,17Z)) (SMP0075534); De Novo Triacylglycerol Biosynthesis TG(18:2(9Z,12Z)/20:4(5Z,8Z,11Z,14Z)/20:5(5Z,8Z,11Z,14Z,17Z)) (SMP0075535); De Novo Triacylglycerol Biosynthesis TG(18:2(9Z,12Z)/20:4(5Z,8Z,11Z,14Z)/22:0) (SMP0075536); De Novo Triacylglycerol Biosynthesis TG(18:2(9Z,12Z)/20:4(5Z,8Z,11Z,14Z)/22:1(13Z)) (SMP0075537); De Novo Triacylglycerol Biosynthesis TG(18:2(9Z,12Z)/20:4(5Z,8Z,11Z,14Z)/22:2(13Z,16Z)) (SMP0075538); De Novo Triacylglycerol Biosynthesis TG(18:2(9Z,12Z)/20:4(5Z,8Z,11Z,14Z)/22:4(7Z,10Z,13Z,16Z)) (SMP0075539); De Novo Triacylglycerol Biosynthesis TG(18:2(9Z,12Z)/20:4(5Z,8Z,11Z,14Z)/22:5(4Z,7Z,10Z,13Z,16Z)) (SMP0075540); De Novo Triacylglycerol Biosynthesis TG(18:2(9Z,12Z)/20:4(5Z,8Z,11Z,14Z)/22:5(7Z,10Z,13Z,16Z,19Z)) (SMP0075541); De Novo Triacylglycerol Biosynthesis TG(18:2(9Z,12Z)/20:4(5Z,8Z,11Z,14Z)/22:6(4Z,7Z,10Z,13Z,16Z,19Z)) (SMP0075542); De Novo Triacylglycerol Biosynthesis TG(18:2(9Z,12Z)/20:4(5Z,8Z,11Z,14Z)/24:0) (SMP0075543); De Novo Triacylglycerol Biosynthesis TG(18:2(9Z,12Z)/20:4(5Z,8Z,11Z,14Z)/24:1(15Z)) (SMP0075544); De Novo Triacylglycerol Biosynthesis TG(18:2(9Z,12Z)/20:4(8Z,11Z,14Z,17Z)/20:4(8Z,11Z,14Z,17Z)) (SMP0075545); De Novo Triacylglycerol Biosynthesis TG(18:2(9Z,12Z)/20:4(8Z,11Z,14Z,17Z)/20:5(5Z,8Z,11Z,14Z,17Z)) (SMP0075546); De Novo Triacylglycerol Biosynthesis TG(18:2(9Z,12Z)/20:4(8Z,11Z,14Z,17Z)/22:0) (SMP0075547); De Novo Triacylglycerol Biosynthesis TG(18:2(9Z,12Z)/20:4(8Z,11Z,14Z,17Z)/22:1(13Z)) (SMP0075548); De Novo Triacylglycerol Biosynthesis TG(18:2(9Z,12Z)/20:4(8Z,11Z,14Z,17Z)/22:2(13Z,16Z)) (SMP0075549); De Novo Triacylglycerol Biosynthesis TG(18:2(9Z,12Z)/20:4(8Z,11Z,14Z,17Z)/22:4(7Z,10Z,13Z,16Z)) (SMP0075550); De Novo Triacylglycerol Biosynthesis TG(18:2(9Z,12Z)/20:4(8Z,11Z,14Z,17Z)/22:5(4Z,7Z,10Z,13Z,16Z)) (SMP0075551); De Novo Triacylglycerol Biosynthesis TG(18:2(9Z,12Z)/20:4(8Z,11Z,14Z,17Z)/22:5(7Z,10Z,13Z,16Z,19Z)) (SMP0075552); De Novo Triacylglycerol Biosynthesis TG(18:2(9Z,12Z)/20:4(8Z,11Z,14Z,17Z)/22:6(4Z,7Z,10Z,13Z,16Z,19Z)) (SMP0075553); De Novo Triacylglycerol Biosynthesis TG(18:2(9Z,12Z)/20:4(8Z,11Z,14Z,17Z)/24:0) (SMP0075554); De Novo Triacylglycerol Biosynthesis TG(18:2(9Z,12Z)/20:4(8Z,11Z,14Z,17Z)/24:1(15Z)) (SMP0075555); De Novo Triacylglycerol Biosynthesis TG(18:2(9Z,12Z)/20:5(5Z,8Z,11Z,14Z,17Z)/20:5(5Z,8Z,11Z,14Z,17Z)) (SMP0075556); De Novo Triacylglycerol Biosynthesis TG(18:2(9Z,12Z)/20:5(5Z,8Z,11Z,14Z,17Z)/22:0) (SMP0075557); De Novo Triacylglycerol Biosynthesis TG(18:2(9Z,12Z)/20:5(5Z,8Z,11Z,14Z,17Z)/22:1(13Z)) (SMP0075558); De Novo Triacylglycerol Biosynthesis TG(18:2(9Z,12Z)/20:5(5Z,8Z,11Z,14Z,17Z)/22:2(13Z,16Z)) (SMP0075559); De Novo Triacylglycerol Biosynthesis TG(18:2(9Z,12Z)/20:5(5Z,8Z,11Z,14Z,17Z)/22:4(7Z,10Z,13Z,16Z)) (SMP0075560); De Novo Triacylglycerol Biosynthesis TG(18:2(9Z,12Z)/20:5(5Z,8Z,11Z,14Z,17Z)/22:5(4Z,7Z,10Z,13Z,16Z)) (SMP0075561); De Novo Triacylglycerol Biosynthesis TG(18:2(9Z,12Z)/20:5(5Z,8Z,11Z,14Z,17Z)/22:5(7Z,10Z,13Z,16Z,19Z)) (SMP0075562); De Novo Triacylglycerol Biosynthesis TG(18:2(9Z,12Z)/20:5(5Z,8Z,11Z,14Z,17Z)/22:6(4Z,7Z,10Z,13Z,16Z,19Z)) (SMP0075563); De Novo Triacylglycerol Biosynthesis TG(18:2(9Z,12Z)/20:5(5Z,8Z,11Z,14Z,17Z)/24:0) (SMP0075564); De Novo Triacylglycerol Biosynthesis TG(18:2(9Z,12Z)/20:5(5Z,8Z,11Z,14Z,17Z)/24:1(15Z)) (SMP0075565); De Novo Triacylglycerol Biosynthesis TG(18:2(9Z,12Z)/22:0/22:0) (SMP0075566); De Novo Triacylglycerol Biosynthesis TG(18:2(9Z,12Z)/22:0/22:1(13Z)) (SMP0075567); De Novo Triacylglycerol Biosynthesis TG(18:2(9Z,12Z)/22:0/22:2(13Z,16Z)) (SMP0075568); De Novo Triacylglycerol Biosynthesis TG(18:2(9Z,12Z)/22:0/22:4(7Z,10Z,13Z,16Z)) (SMP0075569); De Novo Triacylglycerol Biosynthesis TG(18:2(9Z,12Z)/22:0/22:5(4Z,7Z,10Z,13Z,16Z)) (SMP0075570); De Novo Triacylglycerol Biosynthesis TG(18:2(9Z,12Z)/22:0/22:5(7Z,10Z,13Z,16Z,19Z)) (SMP0075571); De Novo Triacylglycerol Biosynthesis TG(18:2(9Z,12Z)/22:0/22:6(4Z,7Z,10Z,13Z,16Z,19Z)) (SMP0075572); De Novo Triacylglycerol Biosynthesis TG(18:2(9Z,12Z)/22:0/24:0) (SMP0075573); De Novo Triacylglycerol Biosynthesis TG(18:2(9Z,12Z)/22:0/24:1(15Z)) (SMP0075574); De Novo Triacylglycerol Biosynthesis TG(18:2(9Z,12Z)/22:1(13Z)/22:1(13Z)) (SMP0075575); De Novo Triacylglycerol Biosynthesis TG(18:2(9Z,12Z)/22:1(13Z)/22:2(13Z,16Z)) (SMP0075576); De Novo Triacylglycerol Biosynthesis TG(18:2(9Z,12Z)/22:1(13Z)/22:4(7Z,10Z,13Z,16Z)) (SMP0075577); De Novo Triacylglycerol Biosynthesis TG(18:2(9Z,12Z)/22:1(13Z)/22:5(4Z,7Z,10Z,13Z,16Z)) (SMP0075578); De Novo Triacylglycerol Biosynthesis TG(18:2(9Z,12Z)/22:1(13Z)/22:5(7Z,10Z,13Z,16Z,19Z)) (SMP0075579); De Novo Triacylglycerol Biosynthesis TG(18:2(9Z,12Z)/22:1(13Z)/22:6(4Z,7Z,10Z,13Z,16Z,19Z)) (SMP0075580); De Novo Triacylglycerol Biosynthesis TG(18:2(9Z,12Z)/22:1(13Z)/24:0) (SMP0075581); De Novo Triacylglycerol Biosynthesis TG(18:2(9Z,12Z)/22:1(13Z)/24:1(15Z)) (SMP0075582); De Novo Triacylglycerol Biosynthesis TG(18:2(9Z,12Z)/22:2(13Z,16Z)/22:2(13Z,16Z)) (SMP0075583); De Novo Triacylglycerol Biosynthesis TG(18:2(9Z,12Z)/22:2(13Z,16Z)/22:4(7Z,10Z,13Z,16Z)) (SMP0075584); De Novo Triacylglycerol Biosynthesis TG(18:2(9Z,12Z)/22:2(13Z,16Z)/22:5(4Z,7Z,10Z,13Z,16Z)) (SMP0075585); De Novo Triacylglycerol Biosynthesis TG(18:2(9Z,12Z)/22:2(13Z,16Z)/22:5(7Z,10Z,13Z,16Z,19Z)) (SMP0075586); De Novo Triacylglycerol Biosynthesis TG(18:2(9Z,12Z)/22:2(13Z,16Z)/22:6(4Z,7Z,10Z,13Z,16Z,19Z)) (SMP0075587); De Novo Triacylglycerol Biosynthesis TG(18:2(9Z,12Z)/22:2(13Z,16Z)/24:0) (SMP0075588); De Novo Triacylglycerol Biosynthesis TG(18:2(9Z,12Z)/22:2(13Z,16Z)/24:1(15Z)) (SMP0075589); De Novo Triacylglycerol Biosynthesis TG(18:2(9Z,12Z)/22:4(7Z,10Z,13Z,16Z)/22:4(7Z,10Z,13Z,16Z)) (SMP0075590); De Novo Triacylglycerol Biosynthesis TG(18:2(9Z,12Z)/22:4(7Z,10Z,13Z,16Z)/22:5(4Z,7Z,10Z,13Z,16Z)) (SMP0075591); De Novo Triacylglycerol Biosynthesis TG(18:2(9Z,12Z)/22:4(7Z,10Z,13Z,16Z)/22:5(7Z,10Z,13Z,16Z,19Z)) (SMP0075592); De Novo Triacylglycerol Biosynthesis TG(18:2(9Z,12Z)/22:4(7Z,10Z,13Z,16Z)/22:6(4Z,7Z,10Z,13Z,16Z,19Z)) (SMP0075593); De Novo Triacylglycerol Biosynthesis TG(18:2(9Z,12Z)/22:4(7Z,10Z,13Z,16Z)/24:0) (SMP0075594); De Novo Triacylglycerol Biosynthesis TG(18:2(9Z,12Z)/22:4(7Z,10Z,13Z,16Z)/24:1(15Z)) (SMP0075595); De Novo Triacylglycerol Biosynthesis TG(18:2(9Z,12Z)/22:5(4Z,7Z,10Z,13Z,16Z)/22:5(4Z,7Z,10Z,13Z,16Z)) (SMP0075596); De Novo Triacylglycerol Biosynthesis TG(18:2(9Z,12Z)/22:5(4Z,7Z,10Z,13Z,16Z)/22:5(7Z,10Z,13Z,16Z,19Z)) (SMP0075597); De Novo Triacylglycerol Biosynthesis TG(18:2(9Z,12Z)/22:5(4Z,7Z,10Z,13Z,16Z)/22:6(4Z,7Z,10Z,13Z,16Z,19Z)) (SMP0075598); De Novo Triacylglycerol Biosynthesis TG(18:2(9Z,12Z)/22:5(4Z,7Z,10Z,13Z,16Z)/24:0) (SMP0075599); De Novo Triacylglycerol Biosynthesis TG(18:2(9Z,12Z)/22:5(4Z,7Z,10Z,13Z,16Z)/24:1(15Z)) (SMP0075600); De Novo Triacylglycerol Biosynthesis TG(18:2(9Z,12Z)/22:5(7Z,10Z,13Z,16Z,19Z)/22:5(7Z,10Z,13Z,16Z,19Z)) (SMP0075601); De Novo Triacylglycerol Biosynthesis TG(18:2(9Z,12Z)/22:5(7Z,10Z,13Z,16Z,19Z)/22:6(4Z,7Z,10Z,13Z,16Z,19Z)) (SMP0075602); De Novo Triacylglycerol Biosynthesis TG(18:2(9Z,12Z)/22:5(7Z,10Z,13Z,16Z,19Z)/24:0) (SMP0075603); De Novo Triacylglycerol Biosynthesis TG(18:2(9Z,12Z)/22:5(7Z,10Z,13Z,16Z,19Z)/24:1(15Z)) (SMP0075604); De Novo Triacylglycerol Biosynthesis TG(18:2(9Z,12Z)/22:6(4Z,7Z,10Z,13Z,16Z,19Z)/22:6(4Z,7Z,10Z,13Z,16Z,19Z)) (SMP0075605); De Novo Triacylglycerol Biosynthesis TG(18:2(9Z,12Z)/22:6(4Z,7Z,10Z,13Z,16Z,19Z)/24:0) (SMP0075606); De Novo Triacylglycerol Biosynthesis TG(18:2(9Z,12Z)/22:6(4Z,7Z,10Z,13Z,16Z,19Z)/24:1(15Z)) (SMP0075607); De Novo Triacylglycerol Biosynthesis TG(18:2(9Z,12Z)/24:0/24:0) (SMP0075608); De Novo Triacylglycerol Biosynthesis TG(18:2(9Z,12Z)/24:0/24:1(15Z)) (SMP0075609); De Novo Triacylglycerol Biosynthesis TG(18:2(9Z,12Z)/24:1(15Z)/24:1(15Z)) (SMP0075610); De Novo Triacylglycerol Biosynthesis TG(18:3(6Z,9Z,12Z)/18:3(6Z,9Z,12Z)/18:3(6Z,9Z,12Z)) (SMP0075611); De Novo Triacylglycerol Biosynthesis TG(18:3(6Z,9Z,12Z)/18:3(6Z,9Z,12Z)/18:3(9Z,12Z,15Z)) (SMP0075612); De Novo Triacylglycerol Biosynthesis TG(18:3(6Z,9Z,12Z)/18:3(6Z,9Z,12Z)/18:4(6Z,9Z,12Z,15Z)) (SMP0075613); De Novo Triacylglycerol Biosynthesis TG(18:3(6Z,9Z,12Z)/18:3(6Z,9Z,12Z)/20:0) (SMP0075614); De Novo Triacylglycerol Biosynthesis TG(18:3(6Z,9Z,12Z)/18:3(6Z,9Z,12Z)/20:1(11Z)) (SMP0075615); De Novo Triacylglycerol Biosynthesis TG(18:3(6Z,9Z,12Z)/18:3(6Z,9Z,12Z)/20:2(11Z,14Z)) (SMP0075616); De Novo Triacylglycerol Biosynthesis TG(18:3(6Z,9Z,12Z)/18:3(6Z,9Z,12Z)/20:3(5Z,8Z,11Z)) (SMP0075617); De Novo Triacylglycerol Biosynthesis TG(18:3(6Z,9Z,12Z)/18:3(6Z,9Z,12Z)/20:3(8Z,11Z,14Z)) (SMP0075618); De Novo Triacylglycerol Biosynthesis TG(18:3(6Z,9Z,12Z)/18:3(6Z,9Z,12Z)/20:4(5Z,8Z,11Z,14Z)) (SMP0075619); De Novo Triacylglycerol Biosynthesis TG(18:3(6Z,9Z,12Z)/18:3(6Z,9Z,12Z)/20:4(8Z,11Z,14Z,17Z)) (SMP0075620); De Novo Triacylglycerol Biosynthesis TG(18:3(6Z,9Z,12Z)/18:3(6Z,9Z,12Z)/20:5(5Z,8Z,11Z,14Z,17Z)) (SMP0075621); De Novo Triacylglycerol Biosynthesis TG(18:3(6Z,9Z,12Z)/18:3(6Z,9Z,12Z)/22:0) (SMP0075622); De Novo Triacylglycerol Biosynthesis TG(18:3(6Z,9Z,12Z)/18:3(6Z,9Z,12Z)/22:1(13Z)) (SMP0075623); De Novo Triacylglycerol Biosynthesis TG(18:3(6Z,9Z,12Z)/18:3(6Z,9Z,12Z)/22:2(13Z,16Z)) (SMP0075624); De Novo Triacylglycerol Biosynthesis TG(18:3(6Z,9Z,12Z)/18:3(6Z,9Z,12Z)/22:4(7Z,10Z,13Z,16Z)) (SMP0075625); De Novo Triacylglycerol Biosynthesis TG(18:3(6Z,9Z,12Z)/18:3(6Z,9Z,12Z)/22:5(4Z,7Z,10Z,13Z,16Z)) (SMP0075626); De Novo Triacylglycerol Biosynthesis TG(18:3(6Z,9Z,12Z)/18:3(6Z,9Z,12Z)/22:5(7Z,10Z,13Z,16Z,19Z)) (SMP0075627); De Novo Triacylglycerol Biosynthesis TG(18:3(6Z,9Z,12Z)/18:3(6Z,9Z,12Z)/22:6(4Z,7Z,10Z,13Z,16Z,19Z)) (SMP0075628); De Novo Triacylglycerol Biosynthesis TG(18:3(6Z,9Z,12Z)/18:3(6Z,9Z,12Z)/24:0) (SMP0075629); De Novo Triacylglycerol Biosynthesis TG(18:3(6Z,9Z,12Z)/18:3(6Z,9Z,12Z)/24:1(15Z)) (SMP0075630); De Novo Triacylglycerol Biosynthesis TG(18:3(6Z,9Z,12Z)/18:3(9Z,12Z,15Z)/18:3(9Z,12Z,15Z)) (SMP0075631); De Novo Triacylglycerol Biosynthesis TG(18:3(6Z,9Z,12Z)/18:3(9Z,12Z,15Z)/18:4(6Z,9Z,12Z,15Z)) (SMP0075632); De Novo Triacylglycerol Biosynthesis TG(18:3(6Z,9Z,12Z)/18:3(9Z,12Z,15Z)/20:0) (SMP0075633); De Novo Triacylglycerol Biosynthesis TG(18:3(6Z,9Z,12Z)/18:3(9Z,12Z,15Z)/20:1(11Z)) (SMP0075634); De Novo Triacylglycerol Biosynthesis TG(18:3(6Z,9Z,12Z)/18:3(9Z,12Z,15Z)/20:2(11Z,14Z)) (SMP0075635); De Novo Triacylglycerol Biosynthesis TG(18:3(6Z,9Z,12Z)/18:3(9Z,12Z,15Z)/20:3(5Z,8Z,11Z)) (SMP0075636); De Novo Triacylglycerol Biosynthesis TG(18:3(6Z,9Z,12Z)/18:3(9Z,12Z,15Z)/20:3(8Z,11Z,14Z)) (SMP0075637); De Novo Triacylglycerol Biosynthesis TG(18:3(6Z,9Z,12Z)/18:3(9Z,12Z,15Z)/20:4(5Z,8Z,11Z,14Z)) (SMP0075638); De Novo Triacylglycerol Biosynthesis TG(18:3(6Z,9Z,12Z)/18:3(9Z,12Z,15Z)/20:4(8Z,11Z,14Z,17Z)) (SMP0075639); De Novo Triacylglycerol Biosynthesis TG(18:3(6Z,9Z,12Z)/18:3(9Z,12Z,15Z)/20:5(5Z,8Z,11Z,14Z,17Z)) (SMP0075640); De Novo Triacylglycerol Biosynthesis TG(18:3(6Z,9Z,12Z)/18:3(9Z,12Z,15Z)/22:0) (SMP0075641); De Novo Triacylglycerol Biosynthesis TG(18:3(6Z,9Z,12Z)/18:3(9Z,12Z,15Z)/22:1(13Z)) (SMP0075642); De Novo Triacylglycerol Biosynthesis TG(18:3(6Z,9Z,12Z)/18:3(9Z,12Z,15Z)/22:2(13Z,16Z)) (SMP0075643); De Novo Triacylglycerol Biosynthesis TG(18:3(6Z,9Z,12Z)/18:3(9Z,12Z,15Z)/22:4(7Z,10Z,13Z,16Z)) (SMP0075644); De Novo Triacylglycerol Biosynthesis TG(18:3(6Z,9Z,12Z)/18:3(9Z,12Z,15Z)/22:5(4Z,7Z,10Z,13Z,16Z)) (SMP0075645); De Novo Triacylglycerol Biosynthesis TG(18:3(6Z,9Z,12Z)/18:3(9Z,12Z,15Z)/22:5(7Z,10Z,13Z,16Z,19Z)) (SMP0075646); De Novo Triacylglycerol Biosynthesis TG(18:3(6Z,9Z,12Z)/18:3(9Z,12Z,15Z)/22:6(4Z,7Z,10Z,13Z,16Z,19Z)) (SMP0075647); De Novo Triacylglycerol Biosynthesis TG(18:3(6Z,9Z,12Z)/18:3(9Z,12Z,15Z)/24:0) (SMP0075648); De Novo Triacylglycerol Biosynthesis TG(18:3(6Z,9Z,12Z)/18:3(9Z,12Z,15Z)/24:1(15Z)) (SMP0075649); De Novo Triacylglycerol Biosynthesis TG(18:3(6Z,9Z,12Z)/18:4(6Z,9Z,12Z,15Z)/18:4(6Z,9Z,12Z,15Z)) (SMP0075650); De Novo Triacylglycerol Biosynthesis TG(18:3(6Z,9Z,12Z)/18:4(6Z,9Z,12Z,15Z)/20:0) (SMP0075651); De Novo Triacylglycerol Biosynthesis TG(18:3(6Z,9Z,12Z)/18:4(6Z,9Z,12Z,15Z)/20:1(11Z)) (SMP0075652); De Novo Triacylglycerol Biosynthesis TG(18:3(6Z,9Z,12Z)/18:4(6Z,9Z,12Z,15Z)/20:2(11Z,14Z)) (SMP0075653); De Novo Triacylglycerol Biosynthesis TG(18:3(6Z,9Z,12Z)/18:4(6Z,9Z,12Z,15Z)/20:3(5Z,8Z,11Z)) (SMP0075654); De Novo Triacylglycerol Biosynthesis TG(18:3(6Z,9Z,12Z)/18:4(6Z,9Z,12Z,15Z)/20:3(8Z,11Z,14Z)) (SMP0075655); De Novo Triacylglycerol Biosynthesis TG(18:3(6Z,9Z,12Z)/18:4(6Z,9Z,12Z,15Z)/20:4(5Z,8Z,11Z,14Z)) (SMP0075656); De Novo Triacylglycerol Biosynthesis TG(18:3(6Z,9Z,12Z)/18:4(6Z,9Z,12Z,15Z)/20:4(8Z,11Z,14Z,17Z)) (SMP0075657); De Novo Triacylglycerol Biosynthesis TG(18:3(6Z,9Z,12Z)/18:4(6Z,9Z,12Z,15Z)/20:5(5Z,8Z,11Z,14Z,17Z)) (SMP0075658); De Novo Triacylglycerol Biosynthesis TG(18:3(6Z,9Z,12Z)/18:4(6Z,9Z,12Z,15Z)/22:0) (SMP0075659); De Novo Triacylglycerol Biosynthesis TG(18:3(6Z,9Z,12Z)/18:4(6Z,9Z,12Z,15Z)/22:1(13Z)) (SMP0075660); De Novo Triacylglycerol Biosynthesis TG(18:3(6Z,9Z,12Z)/18:4(6Z,9Z,12Z,15Z)/22:2(13Z,16Z)) (SMP0075661); De Novo Triacylglycerol Biosynthesis TG(18:3(6Z,9Z,12Z)/18:4(6Z,9Z,12Z,15Z)/22:4(7Z,10Z,13Z,16Z)) (SMP0075662); De Novo Triacylglycerol Biosynthesis TG(18:3(6Z,9Z,12Z)/18:4(6Z,9Z,12Z,15Z)/22:5(4Z,7Z,10Z,13Z,16Z)) (SMP0075663); De Novo Triacylglycerol Biosynthesis TG(18:3(6Z,9Z,12Z)/18:4(6Z,9Z,12Z,15Z)/22:5(7Z,10Z,13Z,16Z,19Z)) (SMP0075664); De Novo Triacylglycerol Biosynthesis TG(18:3(6Z,9Z,12Z)/18:4(6Z,9Z,12Z,15Z)/22:6(4Z,7Z,10Z,13Z,16Z,19Z)) (SMP0075665); De Novo Triacylglycerol Biosynthesis TG(18:3(6Z,9Z,12Z)/18:4(6Z,9Z,12Z,15Z)/24:0) (SMP0075666); De Novo Triacylglycerol Biosynthesis TG(18:3(6Z,9Z,12Z)/18:4(6Z,9Z,12Z,15Z)/24:1(15Z)) (SMP0075667); De Novo Triacylglycerol Biosynthesis TG(18:3(6Z,9Z,12Z)/20:0/20:0) (SMP0075668); De Novo Triacylglycerol Biosynthesis TG(18:3(6Z,9Z,12Z)/20:0/20:1(11Z)) (SMP0075669); De Novo Triacylglycerol Biosynthesis TG(18:3(6Z,9Z,12Z)/20:0/20:2(11Z,14Z)) (SMP0075670)

Protein: Dihydroxyacetone phosphate acyltransferase (gene GNPAT, UniProt A4IF87, BMDBP00212) (part 29 of 47)